Kinetic measurements of one enzymatic reaction
Streptomyces coelicolor: laccase (EC 1.10.3.2), SCO6712 (Q9XAL8). Source: Biochemical studies of the multicopper oxidase (small laccase) from Streptomyces coelicolor using bioactive phytochemicals and site- directed mutagenesis (PMID 23815400).
  - forward direction; cofactor Cu2+; rate law Michaelis-Menten; recombinant; pH 7, 60 °C; kcat 5.3 ± 0.4 s^-1, concentration(Morin) 0.0001 to 0.004 M, concentration(unknown compound) 0.006 mg/ml, Km(Morin) 0.0015 ± 0.0002 M, kcat/Km(Morin) 3600 ± 600 M^-1 s^-1
  - forward direction; cofactor Cu2+

Reaction: O2 + Morin <-> 2 H2O + Oxidized donor (SABIO-RK)